Pinacidil
organism not stated, Comparative Toxicogenomics Database, MeSH D020110

Effects on cell and tissue processes:
- Glyburide inhibits the reaction [Pinacidil inhibits the reaction [AGT protein alternative form results in increased vasoconstriction]], in Kidney, Arterioles (PMID 7586223)
- Pinacidil inhibits the reaction [AGT protein alternative form results in increased vasoconstriction], in Kidney, Arterioles (PMID 7586223)
- Potassium Chloride inhibits the reaction [Pinacidil inhibits the reaction [AGT protein alternative form results in increased vasoconstriction]], in Kidney, Arterioles (PMID 7586223)
